Automatic matches of the figure's words to Homo sapiens gene names (unchecked): IRF6, TLR4, RELA, SYT1, GORASP1, WNK1, CD40, ARHGEF7, ASCC1, H3P40, EPHB2, MAPK1, MAPK3, CRK, MAPK14, AIMP2, GRAP2, AHSA1, POLDIP2, MAPK11, MAPK12, MAPK13, MAPK8, MAPK9, MAPK10, NOS2, ISYNA1, TNF

Caption: Schematic of the suppressive effects of GSD on the inflammatory response via modulating NF-κB and the MAPK signaling pathway in LPS-stimulated RAW264.7 cells
Paper: Anti-Inflammatory Activity of Vacuum Distillate from Panax ginseng Root on LPS-Induced RAW264.7 Cells. Chanwoo Lee, et al. J Microbiol Biotechnol. 2024 Feb 28;34(2). PMC10940780, F7
Pathway figure: The suppressive effects of GSD on the inflammatory response via modulating NFKB and the MAPK signaling pathway in LPS-stimulated RAW264.7 cells
